Pathway: peptidoglycan biosynthesis
Organism: Paenarthrobacter aurescens (strain TC1)

Class: Cell wall biogenesis

Member: D-alanine--D-alanine ligase, gene ddl (AAur_2481), UniProt A1R7J5, EC 6.3.2.4
  2 D-alanine + ATP = D-alanyl-D-alanine + ADP + phosphate + H(+) [RHEA:11224]
  Cofactors: Mg(2+), Mn(2+)
  Location: Cytoplasm
  Evidence for the pathway: by sequence model
Member: Phospho-N-acetylmuramoyl-pentapeptide-transferase, gene mraY (AAur_1707), UniProt A1R5F5, EC 2.7.8.13
  UDP-N-acetyl-alpha-D-muramoyl-L-alanyl-gamma-D-glutamyl-meso-2,6-diaminopimeloyl-D-alanyl-D-alanine + di-trans,octa-cis-undecaprenyl phosphate = di-trans,octa-cis-undecaprenyl diphospho-N-acetyl-alpha-D-muramoyl-L-alanyl-D-glutamyl-meso-2,6-diaminopimeloyl-D-alanyl-D-alanine + UMP [RHEA:28386]
  Cofactors: Mg(2+)
  Location: Cell membrane; Multi-pass membrane protein
  Function: Catalyzes the initial step of the lipid cycle reactions in the biosynthesis of the cell wall peptidoglycan: transfers peptidoglycan precursor phospho-MurNAc-pentapeptide from UDP-MurNAc-pentapeptide onto the lipid carrier undecaprenyl phosphate, yielding undecaprenyl-pyrophosphoryl-MurNAc-pentapeptide, known as lipid I.
  Evidence for the pathway: by sequence model
Member: UDP-N-acetylmuramate--L-alanine ligase, gene murC (AAur_1711), UniProt A1R5F9, EC 6.3.2.8
  UDP-N-acetyl-alpha-D-muramate + L-alanine + ATP = UDP-N-acetyl-alpha-D-muramoyl-L-alanine + ADP + phosphate + H(+) [RHEA:23372]
  Location: Cytoplasm
  Function: Cell wall formation.
  Evidence for the pathway: by sequence model
Member: UDP-N-acetylglucosamine--N-acetylmuramyl-(pentapeptide) pyrophosphoryl-undecaprenol N-acetylglucosamine transferase, gene murG (AAur_1710), UniProt A1R5F8, EC 2.4.1.227
  di-trans,octa-cis-undecaprenyl diphospho-N-acetyl-alpha-D-muramoyl-L-alanyl-D-glutamyl-meso-2,6-diaminopimeloyl-D-alanyl-D-alanine + UDP-N-acetyl-alpha-D-glucosamine = di-trans,octa-cis-undecaprenyl diphospho-[N-acetyl-alpha-D-glucosaminyl-(1->4)]-N-acetyl-alpha-D-muramoyl-L-alanyl-D-glutamyl-meso-2,6-diaminopimeloyl-D-alanyl-D-alanine + UDP + H(+) [RHEA:31227]
  Location: Cell membrane; Peripheral membrane protein; Cytoplasmic side
  Function: Cell wall formation. Catalyzes the transfer of a GlcNAc subunit on undecaprenyl-pyrophosphoryl-MurNAc-pentapeptide (lipid intermediate I) to form undecaprenyl-pyrophosphoryl-MurNAc-(pentapeptide)GlcNAc (lipid intermediate II).
  Evidence for the pathway: by sequence model
